Organism: Homo sapiens

Regulation collected from pathway and interaction resources:
ATM (Serine-protein kinase ATM) acts on [this gene product] [SPIKE; PMID 17525332]
ATR (Serine/threonine-protein kinase ATR) acts on [this gene product] [SPIKE; PMID 18077418]
CDK1 (Cyclin-dependent kinase 1) acts on [this gene product] [dbPTM; PMID 17081983]
Signalling regulators without a cited paper, each activates [this gene product]: FGR, SYK [Wang]; TTK [PhosphoNetworks, Wang]
E2F4 (Transcription factor E2F4) induces transcription of [this gene product] [DoRothEA-A, HTRI, HTRIdb, PAZAR, DoRothEA confidence A; PMID 11799066, 17531812]
FOXP3 (Forkhead box protein P3) regulates transcription of [this gene product] [HTRIdb; PMID 20554955]
Phosphorylation at Thr252 by CDK1 [dbPTM]
Phosphorylation at Ser497 by CDK1 [dbPTM; PMID 17081983]
Binding partners, no direction known: ASH2L [DIP, HINT, HuRI, IntAct, Lit-BM-17, SPIKE; PMID 21220120, 26886794, 12482968, 15199122, 16603732, 16878130, 16892064, 17178841, 17500065, 17925232, 19131338, 19556245, 23870121, 25593305, 31485071, 31544921, 32697937, 33961781, 34928138, 36095189, 36108631, 21516116, 23414517, 25416956, 32296183, 15960974, 16253997, 21124902, 21285357, 17145710]; CHD8 [HINT, Lit-BM-17, SPIKE; PMID 20085832, 24705355]; CXXC1 [HINT, IntAct; PMID 23870121, 26496610, 33961781]; HCFC2 [HINT, SPIKE; PMID 15199122, 33961781, 17145710]; KMT2A [HINT, HPRD, IntAct, SPIKE; PMID 15199122, 15960975, 19556245, 21220120, 23870121, 26886794, 27563068, 28182322, 31400120, 31485071, 31544921, 31804488, 33961781, 34012049, 34928138, 36108631, 16878130, 17145710]; KMT2B [HINT, SPIKE; PMID 23995757, 27563068, 32697937, 33961781, 17145710]; KMT2D [HINT, SPIKE; PMID 16603732, 17178841, 17500065, 17925232, 27563068, 33961781, 17145710]; PAXIP1 [HINT, IntAct; PMID 17178841, 17500065, 17925232, 33961781]; SETD1A [BioGRID, HINT, IntAct; PMID 22147691, 23453808, 23870121, 27563068, 33961781]; WDR5 [BioGRID, DIP, HINT, IntAct, Lit-BM-17, SPIKE; PMID 36095189, 36408368, 21220120, 15960975, 16878130, 17041588, 17178841, 17500065, 17925232, 19556245, 31400120, 31485071, 31544921, 31804488, 33961781, 34012049, 34928138, 15199122, 15960974, 16253997, 16603732, 20305087, 21531708, 21884981, 25666610, 26186194, 27705803, 16713569]

Intercellular roles and location: intracellular

Target: RBBP5
Identifier: Q15291
Protein name: Retinoblastoma-binding protein 5